Target: FGFR3
Organism: Homo sapiens
Identifier: P22607
Protein name: Fibroblast growth factor receptor 3

Regulation collected from pathway and interaction resources:
- FGFR3 (Fibroblast growth factor receptor 3) activates (majority of sources) or inhibits FGFR3 [BioGRID, DIP, HINT, HPRD, HPRD-phos, IntAct, Kinexus, Lit-BM-17, PhosphoSite, SIGNOR, dbPTM, iPTMnet, phosphoELM; PMID 11294897, 23972473, 24120763, 10918587, 14732692, 31959966, 37286607, 38267212, 19901323, 8754806, 11827956, 29323298, 19286672]
- FGF1 (Fibroblast growth factor 1) activates FGFR3 [CellCall, CellChatDB, CellPhoneDB, CellTalkDB, DIP, DLRP, Fantom5, HINT, HPRD, ICELLNET, Lit-BM-17, Ramilowski2015, SIGNOR, SPIKE, STRING, Wang, connectomeDB2020, iTALK; PMID 16597617, 10574949, 14732692, 25772309, 22244757, 9045692, 22955284, 8576175, 22298955, 17145710]
- FGF2 (Fibroblast growth factor 2) activates FGFR3 [CellCall, CellChatDB, CellPhoneDB, CellTalkDB, DIP, DLRP, Fantom5, HPMR, HPRD, ICELLNET, KEGG, Ramilowski2015, SIGNOR, STRING, Wang, connectomeDB2020, iTALK; PMID 16597617, 10574949, 25772309, 8663044, 9045692, 15780951, 22298955]
- FGF9 (Fibroblast growth factor 9) activates FGFR3 [CellCall, CellChatDB, CellPhoneDB, CellTalkDB, DLRP, Fantom5, HINT, HPMR, HPRD, ICELLNET, Ramilowski2015, STRING, SignaLink3, Wang, connectomeDB2020, iTALK; PMID 16597617, 10574949, 15231666, 25772309, 8576175, 23331499, 8663044]
- FGF8 (Fibroblast growth factor 8) acts on FGFR3 [CellCall, CellChatDB, CellPhoneDB, CellTalkDB, DIP, DLRP, Fantom5, HPMR, HPRD, ICELLNET, Ramilowski2015, STRING, Wang, connectomeDB2020, iTALK; PMID 16597617, 10574949, 11486033, 25772309, 8663044, 22244757]
- FOS (Protein c-Fos) acts on FGFR3 [ACSN; PMID 11274345, 12738796, 16393692, 17439715, 18039929, 8545107]
- JUN (Transcription factor Jun) acts on FGFR3 [ACSN; PMID 11274345, 12738796, 17439715, 18039929, 20506250, 8545107]
- PTEN (Phosphatidylinositol 3,4,5-trisphosphate 3-phosphatase and dual-specificity protein phosphatase PTEN) acts on FGFR3 [ACSN, SIGNOR; PMID 10648629, 12040186, 15584861, 16288286, 17218262, 22891331]
- FGF4 (Fibroblast growth factor 4) acts on FGFR3 [CellCall, CellChatDB, CellTalkDB, DIP, DLRP, Fantom5, HPMR, HPRD, ICELLNET, Ramilowski2015, STRING, Wang, connectomeDB2020, iTALK; PMID 16597617, 11486033, 25772309, 8663044, 9045692]
- FGF18 (Fibroblast growth factor 18) activates FGFR3 [CellCall, CellChatDB, CellTalkDB, DLRP, Fantom5, HPMR, HPRD, ICELLNET, Ramilowski2015, Wang, connectomeDB2020, iTALK; PMID 16597617, 10751172, 15781473, 25772309]
- FGF23 (Fibroblast growth factor 23) activates FGFR3 [CellCall, CellChatDB, CellTalkDB, Cellinker, Fantom5, HINT, HPRD, ICELLNET, Ramilowski2015, Wang, connectomeDB2020, iTALK; PMID 16597617, 12032146, 25772309, 37286607]
- FGF5 (Fibroblast growth factor 5) acts on FGFR3 [CellCall, CellChatDB, CellTalkDB, DIP, DLRP, Fantom5, HPRD, ICELLNET, Ramilowski2015, STRING, Wang, connectomeDB2020, iTALK; PMID 16597617, 25772309, 8663044, 9045692]
- SPRY2 (Protein sprouty homolog 2) acts on FGFR3 [ACSN, Wang; PMID 11447289, 11997436, 15173823, 17496910]
- FGF17 (Fibroblast growth factor 17) activates FGFR3 [CellCall, CellChatDB, CellPhoneDB, CellTalkDB, DLRP, Fantom5, HPRD, ICELLNET, Ramilowski2015, Wang, connectomeDB2020, iTALK; PMID 16597617, 10751172, 25772309]
- FGF6 (Fibroblast growth factor 6) acts on FGFR3 [CellCall, CellChatDB, CellTalkDB, Cellinker, Fantom5, HPRD, ICELLNET, Ramilowski2015, STRING, Wang, connectomeDB2020, iTALK; PMID 16597617, 25772309, 8663044]
- CBL (E3 ubiquitin-protein ligase CBL) inhibits FGFR3 [ACSN, Wang; PMID 10514377, 17635922]
- CBLB (E3 ubiquitin-protein ligase CBL-B) inhibits FGFR3 [ACSN, Wang; PMID 10514377, 17635922]
- CBLC (E3 ubiquitin-protein ligase CBL-C) inhibits FGFR3 [ACSN, Wang; PMID 10514377, 17635922]
- FGF16 (Fibroblast growth factor 16) activates FGFR3 [CellCall, CellChatDB, CellTalkDB, DLRP, ICELLNET, LRdb, Ramilowski2015, Wang, connectomeDB2020, iTALK; PMID 16597617, 25772309]
- FGF19 (Fibroblast growth factor 19) activates FGFR3 [CellCall, CellChatDB, CellTalkDB, DLRP, ICELLNET, LRdb, Ramilowski2015, Wang, connectomeDB2020, iTALK; PMID 16597617, 25772309]
- FGF20 (Fibroblast growth factor 20) activates FGFR3 [CellCall, CellChatDB, CellPhoneDB, CellTalkDB, Cellinker, ICELLNET, LRdb, Wang, connectomeDB2020; PMID 16597617, 25772309]
- FGF21 (Fibroblast growth factor 21) activates FGFR3 [CellCall, CellChatDB, CellTalkDB, Cellinker, ICELLNET, LRdb, Wang; PMID 16597617, 25772309]
- FGF7 (Fibroblast growth factor 7) acts on FGFR3 [CellCall, CellTalkDB, Cellinker, DIP, Fantom5, HPRD, Ramilowski2015, STRING, Wang, connectomeDB2020, iTALK; PMID 8663044, 9045692]
- BGN (Biglycan) acts on FGFR3 [ICELLNET, connectomeDB2020; PMID 25260943]
- EPHA1 (Ephrin type-A receptor 1) acts on FGFR3 [Cellinker; PMID 26024354]
- EPHA2 (Ephrin type-A receptor 2) acts on FGFR3 [Cellinker; PMID 26024354]
- EPHA3 (Ephrin type-A receptor 3) acts on FGFR3 [Cellinker; PMID 26024354]
- EPHA4 (Ephrin type-A receptor 4) acts on FGFR3 [Cellinker, HPRD, PhosphoPoint; PMID 16365308]
- EPHA5 (Ephrin type-A receptor 5) acts on FGFR3 [Cellinker; PMID 26024354]
- EPHA7 (Ephrin type-A receptor 7) acts on FGFR3 [Cellinker; PMID 26024354]
- FGF11 (Fibroblast growth factor 11) acts on FGFR3 [CellTalkDB, DLRP, LRdb, Wang, iTALK; PMID 16597617]
- FGF12 (Fibroblast growth factor 12) acts on FGFR3 [CellTalkDB, DLRP, LRdb, Wang, iTALK; PMID 16597617]
- FGF13 (Fibroblast growth factor 13) acts on FGFR3 [CellTalkDB, DLRP, LRdb, Wang, iTALK; PMID 16597617]
- FGF14 (Fibroblast growth factor 14) acts on FGFR3 [CellTalkDB, DLRP, LRdb, Wang, iTALK; PMID 16597617]
- FGF3 (Fibroblast growth factor 3) acts on FGFR3 [CellCall, CellTalkDB, Cellinker, Fantom5, HPRD, Ramilowski2015, STRING, Wang, connectomeDB2020, iTALK; PMID 8663044]
- HSP90AA1 (Heat shock protein HSP 90-alpha) acts on FGFR3 [CellTalkDB, Cellinker, Fantom5, Ramilowski2015, connectomeDB2020, iTALK, talklr; PMID 21487019]
- IL1RAPL2 (X-linked interleukin-1 receptor accessory protein-like 2) acts on FGFR3 [Cellinker, ICELLNET, Wojtowicz2020; PMID 32822567]
- KL (Klotho) activates FGFR3 [CellChatDB-cofactors, HINT; PMID 37286607]
- Signalling regulators without a cited paper, each activates FGFR3: BMP2, FGF22, SDC2 [Wang]; KLB [CellChatDB-cofactors]
- Signalling regulators without a cited paper, each inhibits FGFR3: CBX4, ITCH, MAPK1, MAPK3, MDM2, NEDD4, NEDD4L, RNF41, SMURF1, SMURF2, SRC, TRAF6, WWP1 [Wang]; IL17RD [CellChatDB-cofactors]
- Signalling regulators without a cited paper, each acts on FGFR3: FGF10 [DLRP, Wang, iTALK]
- RUNX2 (Runt-related transcription factor 2) induces transcription of FGFR3 [ExTRI, GEREDB, NTNU.Curated; PMID 19259985]
- SHOX (Short stature homeobox protein) induces transcription of FGFR3 [TRRUST, DoRothEA confidence D; PMID 21273290]
- SP1 (Transcription factor Sp1) induces transcription of FGFR3 [HOCOMOCO, TRRUST, DoRothEA confidence C; PMID 22334592]
- SP3 (Transcription factor Sp3) induces transcription of FGFR3 [JASPAR, TRRUST, DoRothEA confidence C; PMID 22334592]
- SP4 (Transcription factor Sp4) induces transcription of FGFR3 [TRRUST, DoRothEA confidence D; PMID 22334592]
- SRF (Serum response factor) induces transcription of FGFR3 [ExTRI, NTNU.Curated; PMID 14563937]
- STAT1 (Signal transducer and activator of transcription 1-alpha/beta) represses transcription of FGFR3 [PAZAR, TRRUST, DoRothEA confidence A; PMID 16410555]
- Transcription factors without a cited paper, each regulates transcription of FGFR3: EGR1 [ENCODE-distal, PAZAR, ReMap, RegNetwork, TRED, DoRothEA confidence A]
- hsa-miR-100 targets the mRNA of FGFR3 [miRTarBase, miRecords; PMID 19396866, 19843843, 23778488, 23778527, 26604796]
- hsa-miR-99a targets the mRNA of FGFR3 [miRTarBase, miRecords; PMID 19843843, 21383697, 24456664]
- hsa-miR-152-3p targets the mRNA of FGFR3 [miRTarBase; PMID 23174883]
- hsa-miR-24-3p targets the mRNA of FGFR3 [miRTarBase; PMID 23174883]
- hsa-miR-425-5p targets the mRNA of FGFR3 [miRTarBase; PMID 23174883]
- hsa-miR-99a-3p targets the mRNA of FGFR3 [miRTarBase; PMID 32038996]
- 135461425 inhibits FGFR3 [SIGNOR; PMID 22037378]
- Small molecules without a cited paper, each acts on FGFR3: 10113978, 11167602, 123631, 148124, 216239, 24826799, 25141092, 3062316, 387447, 53235510, 56649450, 60750, 60838, 67462786, 71621331, 86705695, 9829523 [CancerDrugsDB]
- Phosphorylation at Tyr465 by FGFR3 [HPRD, KEA; PMID 11294897, 19901323]
- Phosphorylation at Tyr535 by FGFR3 [HPRD, KEA; PMID 11294897, 19901323]
- Phosphorylation at Tyr536 by FGFR3 [HPRD, KEA; PMID 11294897, 19901323]
- Phosphorylation at Tyr577 by FGFR3 [HPRD, KEA, SIGNOR, phosphoELM; PMID 11294897, 19901323]
- Phosphorylation at Tyr579 by FGFR3 [HPRD, PhosphoSite, phosphoELM]
- Phosphorylation at Tyr599 by FGFR1 [PhosphoSite]
- Phosphorylation at Tyr612 by FGFR3 [HPRD, KEA; PMID 11294897, 19901323]
- Phosphorylation at Tyr647 by FGFR3 [HPRD, KEA, PhosphoSite, RLIMS-P, SIGNOR, phosphoELM; PMID 11294897, 19901323, 8754806]
- Phosphorylation at Tyr648 by FGFR3 [BEL-Large-Corpus, HPRD, KEA, PhosphoSite, SIGNOR, phosphoELM; PMID 11294897, 19901323, 8754806]
- Phosphorylation at Tyr649 by FGFR3 [HPRD, PhosphoSite, phosphoELM]
- Phosphorylation at Tyr650 by FGFR3 [HPRD, PhosphoSite, phosphoELM]
- Phosphorylation at Tyr658 by FGFR3 [KEA; PMID 11294897]
- Phosphorylation at Tyr724 by FGFR3 [BEL-Large-Corpus, HPRD, KEA, PhosphoSite, SIGNOR, phosphoELM; PMID 11294897, 19901323]
- Phosphorylation at Tyr726 by FGFR3 [HPRD, PhosphoSite, phosphoELM]
- Phosphorylation at Tyr760 by FGFR3 [HPRD, KEA, SIGNOR, phosphoELM; PMID 11294897]
- Phosphorylation at Tyr762 by FGFR3 [HPRD, PhosphoSite, phosphoELM]
- Phosphorylation at Tyr770 by FGFR3 [BEL-Large-Corpus, HPRD, KEA, SIGNOR, phosphoELM; PMID 11294897]
- Phosphorylation at Tyr772 by FGFR3 [HPRD, PhosphoSite, phosphoELM]
- Binding partners, no direction known: CDC37 [HINT, IntAct, Lit-BM-17; PMID 33961781, 25036637, 21487019]; HSP90AB1 [IntAct, Lit-BM-17; PMID 22939624, 21487019]; RADIL [HPRD, SPIKE; PMID 16169070]

Intercellular roles and location: adhesion, cell adhesion, cell surface, extracellular, intracellular, ligand, plasma membrane, plasma membrane transmembrane, receptor, secreted, transmembrane
NetPath pathways: Fibroblast growth factor-1 (FGF1)
SignaLink pathways: Receptor tyrosine kinase